Small Wnt Pathway Solutions to nuclear Beta-catenin, denoted by a compartment marked ‘n’ for nucleus
Pathway Analysis with Signaling Hypergraphs. Anna Ritz, et al. IEEE/ACM Trans Comput Biol Bioinform. ;14(5):1042-1055. PMC5810418, F7

Small Wnt Pathway Solutions to nuclear β-catenin, denoted by a compartment marked ‘n’ for nucleus.

Possible Homo sapiens genes, matched automatically to the figure's text: WNT3A, FZD5, CTNNB1, LRP6, APC, AXIN1, RANBP3
